phenthoate
Mus musculus, Comparative Toxicogenomics Database, MeSH C008838

Phenthoate results in increased expression of mRNA:
- Nr1i3 (PMID 22310298)

Interactions in context:
- phenthoate binds to and results in increased activity of NR1I2 protein (PMID 21115097)
